RPS6KA2
Type: protein
Organism: Homo sapiens
Identifier: Q15349
Protein name: Ribosomal protein S6 kinase alpha-2

Curated causal relations that act on it:
- ERK1/2 (protein family: MAPK3, MAPK1) up-regulates RPS6KA2 by phosphorylation.
  Evidence (PMID 8939914; Homo sapiens; inferred from 70% family members): Several lines of investigation have suggested that rsk is phosphorylated and activated by erk1/2 mapk isoforms
- Gbeta (protein family: GNB5, GNB3, GNB1, GNB2, GNB4) up-regulates RPS6KA2 by phosphorylation.
  Evidence (PMID 8939914; Homo sapiens; inferred from 70% family members): Several lines of investigation have suggested that rsk is phosphorylated and activated by erk1/2 mapk isoforms
- MAPK1 (Mitogen-activated protein kinase 1) up-regulates RPS6KA2 by phosphorylation.
  Evidence (PMID 19282669; Homo sapiens): Erk-activates the rsk family of serine/threonine kinases,rsk1, rsk2, and rsk3.
- MAPK3 (Mitogen-activated protein kinase 3) up-regulates RPS6KA2 by phosphorylation.
  Evidence (PMID 8939914; Homo sapiens): Several lines of investigation have suggested that rsk is phosphorylated and activated by erk1/2 mapk isoforms
- MTOR (Serine/threonine-protein kinase mTOR) up-regulates the activity of RPS6KA2 by phosphorylation.
  Evidence (PMID 20602111; Homo sapiens): Subsequently, mTOR phosphorylates and activates the 70-kDa ribosomal protein S6 kinase (p70S6K), which results in increased translation either directly or indirectly by activating initiation and elongation factors, eIF-2, eIF-4E (through 4E-BP) and eEF-2 (Bodine et al. xref
- 1-[4-Amino-7-(3-hydroxypropyl)-5-(4-methylphenyl)-7H-pyrrolo[2,3-d]pyrimidin-6-yl]-2-fluoroethanone (chemical) down-regulates the activity of RPS6KA2 by chemical inhibition.
  Evidence (PMID 31505737; Rattus norvegicus, INS-1 cell): Since p90RSK was activated in the diabetic hearts in mice, we investigated whether FMK (an inhibitor of p90RSK) could protect INS-1 cells (a pancreatic β-cell line) from HG-induced β-cell dysfunction and glucotoxicity.